cationic amphipathic peptide RT2
Homo sapiens, Comparative Toxicogenomics Database, MeSH C000600690

Cationic amphipathic peptide RT2 results in increased expression of protein:
- AIFM1, BAX, BCL2, ENDOG, TP53 (PMID 30019842)

Cationic amphipathic peptide RT2 results in increased expression of protein modified form:
- PARP1 (PMID 30019842)
